BioModels MODEL2403140001: model_id

Publication: doi:10.1093/bib/bbaf002

This model was designed to study the main features of resistance to Retinoic Acid (RA) treatment applied to Acute Promyelocytic Leukemia (APL) cells [1, 2, 3]. Briefly, acute Promyelocytic Leukaemia (APL) results from an aberrant chromosomal translocation involving the Retinoic Acid Receptor Alpha (RARA) gene, most frequently with the Promyelocytic Leukaemia (PML) or Promyelocytic Leukaemia Zinc Finger (PLZF) gene. These oncoproteins block the normal haematopoietic differentiation program and promote aberrant proliferative promyelocytes.
A differentiation therapy based on high doses of Retinoic Acid (RA) is successful in most of the PML::RARA patients, while PLZF::RARA patients frequently display treatment resistance and relapse.
Previously published computational models [4, 5, 6, 7] focused on haematopoietic specification processes were used for the model construction. The resulting model integrates signalling, transcriptional and epigenetic regulatory mechanisms, thereby capturing the key activities of the two fusion proteins, as well as of their wild type counterpart, which underly cell responses to physiological and pharmacological RA treatments.
More specifically, an analysis of single cell omics data (RNAseq and ATACseq data) for RA-treated versus control cells from an APL mouse model expressing the PLZF::RARA translocation revealed a potential role for EZH2 non canonical epigenetic activity sustaining RA-resistance [8], which could be assessed using this model.
The stable states of the model recapitulate the main phenotypes of the APL subtypes and their different responses to RA.


Species
- Retinoic Acid: symbol RA; levels 0-2; fixed. RA node represents the Retinoic Acid molecule [1]. It has hormonal effects inducing differentiation on hematopoietic cells, which is mediated mostly by the transcriptional activation of receptors complexes (RAR/RXR) bound to the Retinoic Acid Receptor Elements (RARE) in specific genes [2]. The All Trans Retinoic Acid is used as a therapeutic agent, usually in combination with chemotherapy or arsenic trioxide (ATO) to treat Acute Promyelocytic Leukaemia [3]. It is the only multilevel node in the network. Considered as an input, its initial level is maintained during each simulation, correspondi
- PML::RARA fusion gene: symbol PML_RARAg; levels 0-1; fixed. PML_RARAg node represents the fusion gene that results from the aberrant translocation t(15;17) involving the promyelocytic leukemia (PML) gene and the retinoic acid receptor alpha (RARA) gene [1]. It interferes with the normal RARA signalling and blocks myeloid differentiation leading to the accumulation of promyelocytes [2]. This fusion is associated with a form of Acute Promyelocytic Leukaemia which is primarily sensitive and responsive to the Retinoic Acid treatment in combination with chemotherapy or arsenic trioxide [3]. It is an input node denoting the presence of the fusion gene.
- PLZF::RARA fusion gene: symbol PLZF_RARAg; levels 0-1; fixed. PLZF_RARAg node represents the fusion gene that results from the aberrant translocation t(11;17) involving the promyelocytic leukemia zinc finger (PLZF) gene and the retinoic acid receptor alpha (RARA) gene [1]. It interferes with the normal RARA signalling and blocks myeloid differentiation leading to the accumulation of promyelocytes. This fusion is associated with a form of Acute Promyelocytic Leukaemia which is primarily resistant to the Retinoic Acid treatment [2, 3]. It is an input node denoting the presence of the fusion gene.
- Retinoic Acid Receptor: symbol RARA; levels 0-1. RARA node represents the Retinoic Acid Receptor protein subunit [1]. It forms heterodimers with RXR subunits and bind to the RARE of specific genes. In the absence of RA the complex recruits co-repressors such as SMRT, NCOR1 and PRC2 to silence targets genes. Upon RA binding, co-activators such as NCOA1 and RAC3 are recruited, and the transcription of the target genes is enabled [2]. Its basal value is set to 1 per default.
- PML nuclear body scaffold: symbol PML; levels 0-1. PML node represents the PML nuclear body scaffold [1]. It is located in nuclear bodies and functions as a transcription factor and tumor suppressor. It is involved in cell cycle regulation [2, 3]. It is the translocation partner involved in the PML::RARA APL variant, which is sensitive to RA therapy [4]. Its basal value is set to 1 per default.
- PML::RARA fusion protein: symbol PML_RARA; levels 0-1. PML_RARA node represents the fusion protein that results from the aberrant translocation t(15;17) involving the promyelocytic leukemia (PML) gene and the retinoic acid receptor alpha (RARA) gene [1]. It interferes with the normal RARA signalling and blocks myeloid differentiation leading to the accumulation of promyelocytes [2]. This fusion is associated with a form of Acute Promyelocytic Leukaemia which is primarily sensitive and responsive to the Retinoic Acid treatment in combination with chemotherapy or arsenic trioxide [3].
- Zinc finger and BTB domain containing 16: symbol PLZF; levels 0-1. PLZF node represents the protein Zinc finger and BTB domain containing 16, also named PLZF, involved in cell cycle regulation [1]. It is the translocation partner involved in the PLZF::RARA APL variant, which is resistant to pharmacological doses of RA [2]. It represses MYC expression [3], and is inhibited by Cyclin Dependent Kinase 2 (CDK2) [4].
- PLZF::RARA fusion protein: symbol PLZF_RARA; levels 0-1. PLZF_RARA node represents the fusion protein that results from the aberrant translocation t(11;17) involving the promyelocytic leukemia zinc finger (PLZF) gene and the retinoic acid receptor alpha (RARA) gene [1]. It interferes with the normal RARA signalling and blocks myeloid differentiation leading to the accumulation of promyelocytes. This fusion is associated with a form of Acute Promyelocytic Leukaemia which is primarily resistant to the Retinoic Acid treatment [2, 3].
- Ubiquitin specific peptidase 37: symbol USP37; levels 0-1. USP37 node represents the ubiquitin specific peptidase 37 protein [1]. It is a mediator of G1/S transition by protein deubiquitination, and has been associated with oncogenic mechanisms [2, 3]. Its enzymatic activity regulates PLZF::RARA fusion stability [4].
- Co Activation Complex: symbol CoAct_COMP; levels 0-1. CoAct_COMP node represents the dynamical assembly of epigenetic enzymes and scaffolding proteins which act on promoter and/or enhancer region thereby activating the transcription of target genes. Its components include PHF8 [1] and NCOA1 [2].
- Enhancer of zeste 2 polycomb repressive complex 2 subunit: symbol EZH2; levels 0-1. EZH2 node represents the enhancer of zeste 2 polycomb repressive complex 2 subunit [1], which is the catalitic subunit of the PRC2 complex, and induces the repressive histone mark H3K27me3 on target genes [2]. It is induced by E2F transcription factors [3]. Evidences point towards a non canonical role of EZH2 in the interaction and stabilization of MYC in cancer [4]. In a PLZF::RARA APL mouse model, the non canonical activity of EZH2 sustains the RA-resistant phenotype [5].
- Polycomb repressive complex 2: symbol PRC2; levels 0-1. PRC2 node represents the Polycomb repressive complex 2 [1]. It is an assembly of different protein subunits, including EED and SUZ1.
- Co-repressive complex: symbol CoRep_COMP; levels 0-1. CoRep_COMP node represents the dynamical assembly of epigenetic enzymes and scaffolding proteins, which act on promoter and/or enhancer regions, thereby repressing the transcription of target genes. Its components include KDM1A [1], NCOR1 [2, 3, 4], PRC1 [5, 6], and SUV39H1 [7].
- Cyclin-dependent kinase inhibitor 1A: symbol CDKN1A; levels 0-1. CDKN1A node represents the cyclin-dependent kinase inhibitor 1A, also named p21 [1]. It inhibits the activity of Cyclin/CDK2 and Cyclin/CDK4 complexes [2]. It is repressed by the fusion proteins PML::RARA [3] and PLZF::RARA [4] in APL, and its expression is transactivated in response to RA treatment [5, 6].
- Cyclin dependent kinase inhibitor 1B: symbol CDKN1B; levels 0-1. CDKN1B node represents the cyclin dependent kinase inhibitor 1B, also named p27 [1]. It inhibits CDK2/Cyclin E2 and CDK2/Cyclin A2 complexes, preventing them from phosphorylating their targets [2]. CDKN1B is phosphorylated by CDK2, and SKP2 promotes the degradation of phosphorylated CDKN1B [3].
- Cyclin-dependent kinase inhibitor 2D: symbol CDKN2D; levels 0-1. CDKN2D node represents the cyclin-dependent kinase inhibitor 2D, also named p19 [1]. It prevents the activation of the CDK4 and CDK6 kinases. It is repressed by both PLML::RARA and PLZF::RARA in leukaemia cells [2, 3, 4].
- Retinoblastoma-associated transcriptional corepressor 1: symbol RB1; levels 0-1. RB1 node represents the Retinoblastoma-associated transcriptional corepressor 1 [1]. It is a negative regulator of the cell cycle progression [3]. Its activity is regulated by phosphorylation from many Cyclin/CDK complexes [3]. The active, hypophosphorylated form of the protein binds transcription factor E2F1 and represses its targets [4].
- Tumor protein p53: symbol TP53; levels 0-1. TP53 node represents the tumor protein p53 (TP53) [1]. It is repressed by the fusion proteins PML::RARA [3] and PLZF::RARA [2] in APL, and its expression is transactivated in response to RA treatment.
- S-phase kinase associated protein: symbol SKP2; levels 0-1. SKP2 node represents the S-phase kinase associated protein 2 [1]. It is an important mediator of S-phase entry. It is commonly associated with therapy-resistance phenotypes in leukaemic cells [2, 3, 4, 5].
- MDM2 proto-oncogene: symbol MDM2; levels 0-1. MDM2 node represents the MDM2 proto-oncogene [1]. It promotes tumor formation by targeting TP53 for proteasomal degradation. It is sequestered and inhibited by PML, which favors TP53 stabilization [2].
- Cyclin-dependent kinase Activating Kinase: symbol CAK; levels 0-1. CAK node represents the complex named cyclin-dependent kinase (CDK)-activating kinase (CAK), which is a trimeric enzyme complex composed of CDK7, cyclin H and MAT1 [1]. It is involved in the exit of G1 phase and cell cycle progression, by phosphorylating key components of the network, such as CDK4, CDK6, CDK2 and RB1. The RA-induced G1 arrest is associated with a decreased activity of the complex [2, 3, 4].
- Cyclin A2: symbol CCNA2; levels 0-1. CCNA2 node represents the Cyclin A2 protein, encoded by the CCNA2 gene [1]. It is an important mediator of S-phase entry [2]. It is repressed by PLZF and activated by PLZF::RARA in leukaemia cells [3].
- Cyclin D1: symbol CCND1; levels 0-1. CCND1 node represents the Cyclin D1 protein encoded by the CCND1 gene [1]. It is an important mediator of G1/S transition in complex with CDK4 or CDK6 [2].
- Cyclin E2: symbol CCNE2; levels 0-1. CCNE2 node represents the Cyclin E2 protein, encoded by the CCNE2 gene [1]. It is an important mediator of G1/S transition in complex with CDK2 [2].
- Cyclin-dependent kinase 4 and 6: symbol CDK4_6; levels 0-1. CDK4_6 node represents both the cyclin-dependent kinase 4 and 6 [1, 2]. These proteins participate in the cell cycle regulation, by mean of their serine/threonine kinase activity [3, 4].
- Cyclin-dependent kinase 2: symbol CDK2; levels 0-1. CDK2 node represents the cyclin-dependent kinase 2 [3]. It participates in the cell cycle regulation, by mean of its serine/threonine kinase activity [1, 2].
- E2F1: levels 0-1. E2F1 node represents the E2F transcription factor 1 [1]. It is an important mediator of the cell cycle progression [2]. Its activity is inhibited by PML and RB1 [3, 4]. An E2F transcriptional network was found to be underlying RA resistance in APL mouse model [5].
- MYC proto-oncogene: symbol MYC; levels 0-1. MYC node represents the TF encoded by the MYC proto-oncogene [1]. It is an important mediator of cell cycle progression and cellular transformation [2]. It is repressed by PLZF [3], and transactivated by the PLZF::RARA fusion [4]. It is repressed by C/EBPalpha during granulopoiesis [5, 6]. Evidences point towards a non canonical role of EZH2 in the interaction and stabilization of MYC in cancer [7].
- Dual specificity phosphatase 6: symbol DUSP6; levels 0-1. DUSP6 node represents the dual specificity phosphatase 6 [1]. It negatively regulates MAP-kinases, which are associated with cellular proliferation and differentiation. It is activated by PLZF and repressed by PLZF::RARA in leukaemia cells [2, 3].
- Oct1 transcription factor: symbol POU2F1; levels 0-1. POU2F1 node represents the POU class 2 homeobox 1 transcription factor, also named OCT1 [1]. It is required for the SPI1 transactivation [2]. It has a basal value equal to 1.
- GATA binding protein 2: symbol GATA2; levels 0-1. GATA2 node represents the GATA binding protein 2 [1], which is an important mediator involved in the development and proliferation of hematopoietic cells. The formation of a complex with PML protein potentiates its transactivation capacity [2].
- RUNX Family Transcription Factor 1: symbol RUNX1; levels 0-1. RUNX1 node represents the RUNX Family Transcription Factor 1 [1]. It is involved in the development of normal hematopoiesis. It is repressed by the PLZF::RARA translocation protein [2].
- SPI1: levels 0-1. SPI1 node represents the protein encoded by the Spi-1 proto-oncogene, also named PU1 [1], which is an important mediator of myeloid differentiation. SPI1 activity is repressed by PML::RARA and PLZF::RARA fusion proteins in APL [2, 3, 4].
- C/EBPalpha and C/EBPbeta: symbol CEBPAB; levels 0-1. CEBPAB node represents both the C/EBPalpha and C/EBPbeta proteins [1, 2], which are important mediators of myeloid differentiation. C/EBPalpha activity is repressed by PML::RARA and PLZF::RARA fusion proteins in APL [3, 4, 5, 6].
- C/EBPepsilon: symbol CEBPE; levels 0-1. CEBPE node represents the C/EBPepsilon protein [1], which is an important mediator of myeloid differentiation. C/EBPepsilon is target of repression by PML::RARA and PLZF::RARA fusion proteins in APL [2, 3].
- Retinoic acid receptor beta: symbol RARB; levels 0-1. RARB node represents the retinoic acid receptor beta [1]. It binds retinoic acid which mediates terminal myeloid differentiation.

Logical rules
- Retinoic Acid Receptor: otherwise 1
- PML nuclear body scaffold: level 1 if CDK2 = 0; otherwise 0
   inputs: Cyclin-dependent kinase 2 (inhibits)
- PML::RARA fusion protein: level 1 if PML_RARAg = 1 and CAK = 1; otherwise 0
   inputs: PML::RARA fusion gene (activates), Cyclin-dependent kinase Activating Kinase (activates)
- Zinc finger and BTB domain containing 16: level 1 if CDK2 = 0 and GATA2 = 1; otherwise 0
   inputs: Cyclin-dependent kinase 2 (inhibits), GATA binding protein 2 (activates)
- PLZF::RARA fusion protein: level 1 if PLZF_RARAg = 1 and USP37 = 1 and CAK = 1; otherwise 0
   inputs: PLZF::RARA fusion gene (activates), Ubiquitin specific peptidase 37 (activates), Cyclin-dependent kinase Activating Kinase (activates)
- Ubiquitin specific peptidase 37: level 1 if RB1 = 0 and E2F1 = 1; otherwise 0
   inputs: Retinoblastoma-associated transcriptional corepressor 1 (inhibits), E2F1 (activates)
- Co Activation Complex: otherwise 1
- Enhancer of zeste 2 polycomb repressive complex 2 subunit: level 1 if RB1 = 0 and E2F1 = 0 and MYC = 0 and GATA2 = 1 or RB1 = 0 and E2F1 = 0 and MYC = 1 or RB1 = 0 and E2F1 = 1 or RB1 = 1 and MYC = 0 and GATA2 = 1 or RB1 = 1 and MYC = 1; otherwise 0
   inputs: Retinoblastoma-associated transcriptional corepressor 1 (inhibits), E2F1 (activates), MYC proto-oncogene (activates), GATA binding protein 2 (activates)
- Polycomb repressive complex 2: level 1 if EZH2 = 1 and CDK2 = 1; otherwise 0
   inputs: Enhancer of zeste 2 polycomb repressive complex 2 subunit (activates), Cyclin-dependent kinase 2 (activates)
- Co-repressive complex: otherwise 1
- Cyclin-dependent kinase inhibitor 1A: level 1 if RA = 0 and RARA = 0 and PML_RARA = 0 and PLZF_RARA = 0 and TP53 = 0 and MYC = 0 and CEBPAB = 1 or RA = 0 and RARA = 0 and PML_RARA = 0 and PLZF_RARA = 0 and TP53 = 1 and MYC = 0 or RA = 0 and RARA = 1 and PML_RARA = 0 and PLZF_RARA = 0 and CoAct_COMP = 0 and TP53 = 0 and MYC = 0 and CEBPAB = 1 or RA = 0 and RARA = 1 and PML_RARA = 0 and PLZF_RARA = 0 and CoAct_COMP = 0 and TP53 = 1 and MYC = 0 or RA = 0 and RARA = 1 and PML_RARA = 0 and PLZF_RARA = 0 and CoAct_COMP = 1 and PRC2 = 0 and CoRep_COMP = 0 and MYC = 0 or RA = 0 and RARA = 1 and PML_RARA = 0 and PLZF_RARA = 0 and CoAct_COMP = 1 and PRC2 = 0 and CoRep_COMP = 1 and TP53 = 0 and MYC = 0 and CEBPAB = 1 or RA = 0 and RARA = 1 and PML_RARA = 0 and PLZF_RARA = 0 and CoAct_COMP = 1 and PRC2 = 0 and CoRep_COMP = 1 and TP53 = 1 and MYC = 0 or RA = 0 and RARA = 1 and PML_RARA = 0 and PLZF_RARA = 0 and CoAct_COMP = 1 and PRC2 = 1 and TP53 = 0 and MYC = 0 and CEBPAB = 1 or RA = 0 and RARA = 1 and PML_RARA = 0 and PLZF_RARA = 0 and CoAct_COMP = 1 and PRC2 = 1 and TP53 = 1 and MYC = 0 or RA = 1 and RARA = 0 and PML_RARA = 0 and PLZF_RARA = 0 and TP53 = 0 and MYC = 0 and CEBPAB = 1 or RA = 1 and RARA = 0 and PML_RARA = 0 and PLZF_RARA = 0 and TP53 = 1 and MYC = 0 or RA = 1 and RARA = 1 and PML_RARA = 0 and PLZF_RARA = 0 and CoAct_COMP = 0 and TP53 = 0 and MYC = 0 and CEBPAB = 1 or RA = 1 and RARA = 1 and PML_RARA = 0 and PLZF_RARA = 0 and CoAct_COMP = 0 and TP53 = 1 and MYC = 0 or RA = 1 and RARA = 1 and PML_RARA = 0 and PLZF_RARA = 0 and CoAct_COMP = 1 or RA = 2 and RARA = 0 and PML_RARA = 0 and PLZF_RARA = 0 and TP53 = 0 and MYC = 0 and CEBPAB = 1 or RA = 2 and RARA = 0 and PML_RARA = 0 and PLZF_RARA = 0 and TP53 = 1 and MYC = 0 or RA = 2 and RARA = 1 and PML_RARA = 0 and PLZF_RARA = 0 and CoAct_COMP = 0 and TP53 = 0 and MYC = 0 and CEBPAB = 1 or RA = 2 and RARA = 1 and PML_RARA = 0 and PLZF_RARA = 0 and CoAct_COMP = 0 and TP53 = 1 and MYC = 0 or RA = 2 and RARA = 1 and PML_RARA = 0 and PLZF_RARA = 0 and CoAct_COMP = 1 or RA = 2 and RARA = 1 and PML_RARA = 1 and PLZF_RARA = 0 and CoAct_COMP = 1; otherwise 0
   inputs: Retinoic Acid (activates), Retinoic Acid Receptor (activates), PML::RARA fusion protein (inhibits), PLZF::RARA fusion protein (inhibits), Co Activation Complex (activates), Polycomb repressive complex 2 (inhibits), Co-repressive complex (inhibits), Tumor protein p53 (activates), MYC proto-oncogene (inhibits), C/EBPalpha and C/EBPbeta (activates)
- Cyclin dependent kinase inhibitor 1B: level 1 if SKP2 = 0 and CCNA2 = 0 and CCNE2 = 0 and MYC = 0 or SKP2 = 0 and CCNA2 = 0 and CCNE2 = 1 and CDK2 = 0 and MYC = 0 or SKP2 = 0 and CCNA2 = 1 and CDK2 = 0 and MYC = 0; otherwise 0
   inputs: S-phase kinase associated protein (inhibits), Cyclin A2 (inhibits), Cyclin E2 (inhibits), Cyclin-dependent kinase 2 (inhibits), MYC proto-oncogene (inhibits)
- Cyclin-dependent kinase inhibitor 2D: level 1 if RA = 0 and RARA = 1 and PML_RARA = 0 and PLZF_RARA = 0 and CoAct_COMP = 1 and PRC2 = 0 and CoRep_COMP = 0 or RA >= 1 and RARA = 1 and PML_RARA = 0 and PLZF_RARA = 0 and CoAct_COMP = 1; otherwise 0
   inputs: Retinoic Acid (activates), Retinoic Acid Receptor (activates), PML::RARA fusion protein (inhibits), PLZF::RARA fusion protein (inhibits), Co Activation Complex (activates), Polycomb repressive complex 2 (inhibits), Co-repressive complex (inhibits)
- Retinoblastoma-associated transcriptional corepressor 1: level 1 if PML = 1 and PML_RARA = 0 and CDKN1B = 1 and CAK = 0 or PML = 1 and PML_RARA = 0 and CDKN1B = 1 and CAK = 1 and CCNA2 = 0 and CCND1 = 0 or PML = 1 and PML_RARA = 0 and CDKN1B = 1 and CAK = 1 and CCNA2 = 0 and CCND1 = 1 and CCNE2 = 0 or PML = 1 and PML_RARA = 0 and CDKN1B = 1 and CAK = 1 and CCNA2 = 0 and CCND1 = 1 and CCNE2 = 1 and CDK4_6 = 0 or PML = 1 and PML_RARA = 0 and CDKN1B = 1 and CAK = 1 and CCNA2 = 0 and CCND1 = 1 and CCNE2 = 1 and CDK4_6 = 1 and CDK2 = 0 or PML = 1 and PML_RARA = 0 and CDKN1B = 1 and CAK = 1 and CCNA2 = 1 and CCND1 = 0 or PML = 1 and PML_RARA = 0 and CDKN1B = 1 and CAK = 1 and CCNA2 = 1 and CCND1 = 1 and CDK4_6 = 0 or PML = 1 and PML_RARA = 0 and CDKN1B = 1 and CAK = 1 and CCNA2 = 1 and CCND1 = 1 and CDK4_6 = 1 and CDK2 = 0; otherwise 0
   inputs: PML nuclear body scaffold (activates), PML::RARA fusion protein (inhibits), Cyclin dependent kinase inhibitor 1B (activates), Cyclin-dependent kinase Activating Kinase (inhibits), Cyclin A2 (inhibits), Cyclin D1 (inhibits), Cyclin E2 (inhibits), Cyclin-dependent kinase 4 and 6 (inhibits), Cyclin-dependent kinase 2 (inhibits)
- Tumor protein p53: level 1 if PML = 0 and PLZF_RARA = 0 and MDM2 = 0 and MYC = 1 or PML = 1 and PML_RARA = 0 and PLZF_RARA = 0 and MDM2 = 0 or PML = 1 and PML_RARA = 1 and PLZF_RARA = 0 and MDM2 = 0 and MYC = 1; otherwise 0
   inputs: PML nuclear body scaffold (activates), PML::RARA fusion protein (inhibits), PLZF::RARA fusion protein (inhibits), MDM2 proto-oncogene (inhibits), MYC proto-oncogene (activates)
- S-phase kinase associated protein: level 1 if PML_RARA = 0 and PLZF_RARA = 0 and MYC = 1 and GATA2 = 0 or PML_RARA = 0 and PLZF_RARA = 1 and MYC = 1 or PML_RARA = 1 and MYC = 1; otherwise 0
   inputs: PML::RARA fusion protein (activates), PLZF::RARA fusion protein (activates), MYC proto-oncogene (activates), GATA binding protein 2 (inhibits)
- MDM2 proto-oncogene: level 1 if PML = 0 or PML = 1 and PML_RARA = 1; otherwise 0
   inputs: PML nuclear body scaffold (inhibits), PML::RARA fusion protein (activates)
- Cyclin-dependent kinase Activating Kinase: level 1 if MYC = 1; otherwise 0
   inputs: MYC proto-oncogene (activates)
- Cyclin A2: level 1 if PLZF = 0 and RB1 = 0 and E2F1 = 0 and MYC = 1 or PLZF = 0 and RB1 = 0 and E2F1 = 1 or PLZF = 0 and RB1 = 1 and MYC = 1 or PLZF = 1 and PLZF_RARA = 1 and RB1 = 0 and E2F1 = 0 and MYC = 1 or PLZF = 1 and PLZF_RARA = 1 and RB1 = 0 and E2F1 = 1 or PLZF = 1 and PLZF_RARA = 1 and RB1 = 1 and MYC = 1; otherwise 0
   inputs: Zinc finger and BTB domain containing 16 (inhibits), PLZF::RARA fusion protein (activates), Retinoblastoma-associated transcriptional corepressor 1 (inhibits), E2F1 (activates), MYC proto-oncogene (activates)
- Cyclin D1: level 1 if RB1 = 0 and E2F1 = 0 and MYC = 1 or RB1 = 0 and E2F1 = 1 or RB1 = 1 and MYC = 1; otherwise 0
   inputs: Retinoblastoma-associated transcriptional corepressor 1 (inhibits), E2F1 (activates), MYC proto-oncogene (activates)
- Cyclin E2: level 1 if RB1 = 0 and E2F1 = 0 and MYC = 1 or RB1 = 0 and E2F1 = 1 or RB1 = 1 and MYC = 1; otherwise 0
   inputs: Retinoblastoma-associated transcriptional corepressor 1 (inhibits), E2F1 (activates), MYC proto-oncogene (activates)
- Cyclin-dependent kinase 4 and 6: level 1 if CDKN1A = 0 and CDKN2D = 0 and CAK = 0 and CCND1 = 1 and MYC = 1 or CDKN1A = 0 and CDKN2D = 0 and CAK = 1 and MYC = 1; otherwise 0
   inputs: Cyclin-dependent kinase inhibitor 1A (inhibits), Cyclin-dependent kinase inhibitor 2D (inhibits), Cyclin-dependent kinase Activating Kinase (activates), Cyclin D1 (activates), MYC proto-oncogene (activates)
- Cyclin-dependent kinase 2: level 1 if CDKN1A = 0 and CDKN1B = 0 and CAK = 1 and CCNA2 = 0 and CCNE2 = 1 or CDKN1A = 0 and CDKN1B = 0 and CAK = 1 and CCNA2 = 1; otherwise 0
   inputs: Cyclin-dependent kinase inhibitor 1A (inhibits), Cyclin dependent kinase inhibitor 1B (inhibits), Cyclin-dependent kinase Activating Kinase (activates), Cyclin A2 (activates), Cyclin E2 (activates)
- E2F1: level 1 if PML = 0 and CDKN1A = 0 and MYC = 1 or PML = 1 and PML_RARA = 0 and CDKN1A = 0 and RB1 = 0 and MYC = 1 or PML = 1 and PML_RARA = 1 and CDKN1A = 0 and MYC = 1; otherwise 0
   inputs: PML nuclear body scaffold (inhibits), PML::RARA fusion protein (activates), Cyclin-dependent kinase inhibitor 1A (inhibits), Retinoblastoma-associated transcriptional corepressor 1 (inhibits), MYC proto-oncogene (activates)
- MYC proto-oncogene: level 1 if PML = 0 and PLZF = 0 and EZH2 = 1 and RB1 = 0 and E2F1 = 1 and CEBPAB = 0 or PML = 0 and PLZF = 1 and PLZF_RARA = 1 and EZH2 = 1 and RB1 = 0 and E2F1 = 1 and CEBPAB = 0 or PML = 1 and PML_RARA = 0 and PLZF_RARA = 1 and EZH2 = 1 and RB1 = 0 and E2F1 = 1 and CEBPAB = 0 or PML = 1 and PML_RARA = 1 and PLZF = 0 and EZH2 = 1 and RB1 = 0 and E2F1 = 1 and CEBPAB = 0 or PML = 1 and PML_RARA = 1 and PLZF = 1 and PLZF_RARA = 1 and EZH2 = 1 and RB1 = 0 and E2F1 = 1 and CEBPAB = 0; otherwise 0
   inputs: PML nuclear body scaffold (inhibits), PML::RARA fusion protein (activates), Zinc finger and BTB domain containing 16 (inhibits), PLZF::RARA fusion protein (activates), Enhancer of zeste 2 polycomb repressive complex 2 subunit (activates), Retinoblastoma-associated transcriptional corepressor 1 (inhibits), E2F1 (activates), C/EBPalpha and C/EBPbeta (inhibits)
- Dual specificity phosphatase 6: level 1 if PLZF = 1 and PLZF_RARA = 0; otherwise 0
   inputs: Zinc finger and BTB domain containing 16 (activates), PLZF::RARA fusion protein (inhibits)
- Oct1 transcription factor: otherwise 1
- GATA binding protein 2: level 1 if PML = 1 and SPI1 = 0; otherwise 0
   inputs: PML nuclear body scaffold (activates), SPI1 (inhibits)
- RUNX Family Transcription Factor 1: level 1 if PLZF_RARA = 0; otherwise 0
   inputs: PLZF::RARA fusion protein (inhibits)
- SPI1: level 1 if RA = 0 and PML_RARA = 0 and PLZF = 1 and PLZF_RARA = 0 and POU2F1 = 1 and GATA2 = 0 and SPI1 = 0 and CEBPAB = 1 or RA = 0 and PML_RARA = 0 and PLZF = 1 and PLZF_RARA = 0 and POU2F1 = 1 and GATA2 = 0 and SPI1 = 1 or RA >= 1 and RARA = 0 and PML_RARA = 0 and PLZF = 1 and PLZF_RARA = 0 and POU2F1 = 1 and GATA2 = 0 and SPI1 = 0 and CEBPAB = 1 or RA >= 1 and RARA = 0 and PML_RARA = 0 and PLZF = 1 and PLZF_RARA = 0 and POU2F1 = 1 and GATA2 = 0 and SPI1 = 1 or RA >= 1 and RARA = 1 and PML_RARA = 0 and PLZF_RARA = 0; otherwise 0
   inputs: Retinoic Acid (activates), Retinoic Acid Receptor (activates), PML::RARA fusion protein (inhibits), Zinc finger and BTB domain containing 16 (activates), PLZF::RARA fusion protein (inhibits), Oct1 transcription factor (activates), GATA binding protein 2 (inhibits), SPI1 (activates), C/EBPalpha and C/EBPbeta (activates)
- C/EBPalpha and C/EBPbeta: level 1 if RA = 0 and RARA = 0 and PML_RARA = 0 and PLZF = 0 and PLZF_RARA = 0 and SPI1 = 1 or RA = 0 and RARA = 1 and PML_RARA = 0 and PLZF = 0 and PLZF_RARA = 0 and CoAct_COMP = 0 and SPI1 = 1 or RA = 0 and RARA = 1 and PML_RARA = 0 and PLZF = 0 and PLZF_RARA = 0 and CoAct_COMP = 1 and PRC2 = 0 and CoRep_COMP = 0 or RA = 0 and RARA = 1 and PML_RARA = 0 and PLZF = 0 and PLZF_RARA = 0 and CoAct_COMP = 1 and PRC2 = 0 and CoRep_COMP = 1 and SPI1 = 1 or RA = 0 and RARA = 1 and PML_RARA = 0 and PLZF = 0 and PLZF_RARA = 0 and CoAct_COMP = 1 and PRC2 = 1 and SPI1 = 1 or RA >= 1 and RARA = 0 and PML_RARA = 0 and PLZF = 0 and PLZF_RARA = 0 and SPI1 = 1 or RA >= 1 and RARA = 1 and PML_RARA = 0 and PLZF = 0 and PLZF_RARA = 0 and CoAct_COMP = 0 and SPI1 = 1 or RA >= 1 and RARA = 1 and PML_RARA = 0 and PLZF = 0 and PLZF_RARA = 0 and CoAct_COMP = 1 or RA >= 1 and RARA = 1 and PML_RARA = 0 and PLZF = 1 and PLZF_RARA = 0 and CoAct_COMP = 1; otherwise 0
   inputs: Retinoic Acid (activates), Retinoic Acid Receptor (activates), PML::RARA fusion protein (inhibits), Zinc finger and BTB domain containing 16 (inhibits), PLZF::RARA fusion protein (inhibits), Co Activation Complex (activates), Polycomb repressive complex 2 (inhibits), Co-repressive complex (inhibits), SPI1 (activates)
- C/EBPepsilon: level 1 if RA = 0 and PML = 1 and PML_RARA = 0 and PLZF_RARA = 0 and CoRep_COMP = 0 and SPI1 = 1 or RA = 1 and RARA = 0 and PML = 1 and PML_RARA = 0 and PLZF_RARA = 0 and CoRep_COMP = 0 and SPI1 = 1 or RA = 1 and RARA = 1 and PML = 1 and PML_RARA = 0 and PLZF_RARA = 0 and CoAct_COMP = 0 and CoRep_COMP = 0 and SPI1 = 1 or RA = 1 and RARA = 1 and PML = 1 and PML_RARA = 0 and PLZF_RARA = 0 and CoAct_COMP = 1 and SPI1 = 1 or RA = 2 and RARA = 0 and PML = 1 and PML_RARA = 0 and PLZF_RARA = 0 and CoRep_COMP = 0 and SPI1 = 1 or RA = 2 and RARA = 1 and PML = 1 and PML_RARA = 0 and PLZF_RARA = 0 and CoAct_COMP = 0 and CoRep_COMP = 0 and SPI1 = 1 or RA = 2 and RARA = 1 and PML = 1 and PML_RARA = 0 and PLZF_RARA = 0 and CoAct_COMP = 1 and SPI1 = 1 or RA = 2 and RARA = 1 and PML = 1 and PML_RARA = 1 and PLZF_RARA = 0 and CoAct_COMP = 1 and SPI1 = 1; otherwise 0
   inputs: Retinoic Acid (activates), Retinoic Acid Receptor (activates), PML nuclear body scaffold (activates), PML::RARA fusion protein (inhibits), PLZF::RARA fusion protein (inhibits), Co Activation Complex (activates), Co-repressive complex (inhibits), SPI1 (activates)
- Retinoic acid receptor beta: level 1 if RA = 0 and RARA = 1 and PML_RARA = 0 and PLZF_RARA = 0 and CoAct_COMP = 1 and PRC2 = 0 and CoRep_COMP = 0 or RA >= 1 and RARA = 1 and PML_RARA = 0 and PLZF_RARA = 0 and CoAct_COMP = 1; otherwise 0
   inputs: Retinoic Acid (activates), Retinoic Acid Receptor (activates), PML::RARA fusion protein (inhibits), PLZF::RARA fusion protein (inhibits), Co Activation Complex (activates), Polycomb repressive complex 2 (inhibits), Co-repressive complex (inhibits)